Malformation, cryptorchidism - maldescended testis
Key event 1616, AOP-Wiki

Level of organisation: Organ
Component: process animal organ development (GO:0048513), action abnormal
Upstream events: Impaired inguinoscrotal testicular descent phase
Taxa (evidence): Vertebrates (moderate)
Life stages: During development and at adulthood (moderate)
Sex: Male (high)

Part of:
- Inhibition of 17α-hydrolase/C 10,20-lyase (Cyp17A1) activity leads to birth reproductive defects (cryptorchidism) in male (mammals) (AOP 288, as adverse outcome)
- Androgen receptor antagonism leading to testicular cancer (AOP 372, as key event)
- Adverse Outcome Pathways diagram related to PBDEs associated male reproductive toxicity (AOP 476, as adverse outcome)
- Decreased Insulin-like peptide 3 (INSL3) leads to Malformation, cryptorchidism - maldescended testis (AOP 528, as adverse outcome)

How it works:
Undescended testis is a testicular disorder syndrome known as cryptorchidism. Testis migration is a major event in male fetus development, as it will directly affect his reproductive health.
Cryptorchidism can defined itself as the insertion of the testis in another position than the scrotum. Although the events leading to this pathology occurred during development, cryptorchidism can only be defined after birth though clinical examination as palpation.
Cryptorchidism can be either uni- or bilateral and has been reported to increase in incidence over the decades (Denmark, UK, India…). The maldescended testis will experiment heat stress (37 against 33C outside the body) interfering with testicular physiology and development of germ cells into spermatogonia. Germ cells maturation failure will induce a non-reversible reduction in fertility power of the individual. Cryptorchidism is an established risk factor for infertility and is known to increase the incidence of testicular germ cell tumors (TGCT) 123
Remark:
Cryptorchidism is the first AO of a larger list including raise in testicular cancer and germ cell tumor incidence, as well as reduced fertility due to impairment in germ cells maturation.

How it is measured or detected:
Cryptorchidism is a birth defect that can be highlighted by a clinical examination. The aim of this palpation is to locate the gonad and determine its lowest position without causing painful traction on the spermatic cord. 4

Taxonomic applicability:
Life Stage: Problems first can be observed during development, with adverse outcome manifesting in mature individuals.
Sex: Applies to males.
Taxonomic: Most representative studies have been done in mammals (humans, lab mice, lab rats) with clinical observations in humans; plausible for all vertebrates with descended testes.
NOTE: Italics symbolize edits from John Frisch

References:
1 Hutson J.M., Li R., Southwell B.R., Newgreen D., and Cousinery M. (2015) Regulation of testicular descent. Pediatric Surgery International, 31(4): 317-325. https://doi.org/10.1007/s00383-015-3673-4
2 Boisen K.A., Kaleva M., Main K.M., Virtanen H.E., Haavisto A.M., Schmidt I.M., Chellakooty M., Damgaard I.N., Mau C., Reunanen M., Skakkebaek N.E. and Toppari J. (2004) Difference in prevalence of congenital cryptorchidism in infants between two Nordic countries. Lancet, 17;363(9417):1264-9 https://doi.org/10.1016/S0140-6736(04)15998-9
3 Acerini C.L., Miles H.L., Dunger D.B., Ong K.K. and Hughes I.A. (2009) The descriptive epidemiology of congenital and acquired cryptorchidism in a UK infant cohort. Archives of disease in childhood, 94(11):868-72 https://doi.org10.1136/adc.2008.150219
4 Hutson J.M., et al. (2015) Cryptorchidism and Hypospadias. Endotexthttps://www.ncbi.nlm.nih.gov/books/NBK279106/